slc18a2 (ZFIN:ZDB-GENE-080514-1)
GO-CAM causal activity model. Organism: Danio rerio.

Annotated activities:
- slc18a2 acts causally upstream of or within swimming behavior [PMID 26801555]